Reaction: ATP + D-Ribose 1,5-bisphosphate <-> ADP + 5-Phospho-alpha-D-ribose 1-diphosphate (SABIO-RK)